A compound

## Properties
* Formula: C17H14N2O2
* Exact mass: 278.1055
* Mol weight: 278.30

## Reactions
* Cyclopeptine + 2-Oxoglutarate + Oxygen <=> this compound + Succinate + CO2 + H2O (R13110, EC 1.14.11.81)
* this compound + 2-Oxoglutarate + Oxygen <=> (-)-Cyclopenine + Succinate + CO2 (R13111, EC 1.14.11.81)

This compound is Dehydrocyclopeptine.
KEGG compound C22622
Also called: (Z)-Dehydrocyclopeptine

## Cross-references
* CAS: 31965-37-4
* PubChem: 497619981
* PDB-CCD: CO0[PDBj]
